Hippo signaling pathway is the only pathway enriched with up-regulated DEGs
Disruption of quercetin metabolism by fungicide affects energy production in honey bees (Apis mellifera). Wenfu Mao, et al. Proc Natl Acad Sci U S A. 2017 Mar 7;114(10):2538-2543. PMC5347564, SF1

The Hippo signaling pathway is the only pathway enriched with up-regulated DEGs. The 1,612 DEGs between control and 0.25 mM quercetin treatments were used to identify DEG-enriched pathways from the KEGG pathway database using the two R packages Gage () and Pathview ().

Possible Homo sapiens genes, matched automatically to the figure's text: MAPK9, EGFR, MAPK10, MAPK8, DACH1, SAT1, AMPD1, CIT, APP, TP53, MAT1A, MERTK, YWHAQ
